Pathway figure: Subcellular localization of components of the PIWI-piRNA pathway and the proposed mechanism of TE suppression by this pathway
Paper: Male Germline Control of Transposable Elements . Jianqiang Bao, et al. Biol Reprod. 2012 May;86(5):162. PMC3364930, FIG. 5
Automatic matches of the figure's words to Homo sapiens gene names (unchecked): TDRD1, TDRD9, MAEL, MOV10L1, CBX5, DNMT3L, DDX6

Caption: Subcellular localization of components of the PIWI-piRNA pathway and the proposed mechanism of TE suppression by this pathway. MILI associates with TDRD1 and other cofactors localized to pi-bodies, whereas MIWI2 binds TDRD9 and several other P body components localized to piP-bodies. Sense and antisense piRNAs produced from both granules can exchange through the presumptive ping-pong cycle to enhance piRNAs production. MIWI2 can enter the nucleus by recruiting other epigenetic modifiers such as DNMT3L, CBX5 (HP1a), and HMTs (histone methyltransferases). The resulting secondary antisense piRNAs can presumably function to suppress transposons via two mechanisms: 1) degradation of the retrotranscripts by recognizing complementary RNA in an RNA:RNA hybrid at the posttranscriptional level and 2) recruiting epigenetic repressors responsible for DNA methylation and heterochromatin formation via an unidentified mechanism.
